A lipid-related gene of Arabidopsis thaliana (LIPID MAPS Proteome Database).

EC Number: 1.14.11.-
Cofactor: Name=2-oxoglutarate; Xref=ChEBI:CHEBI:16810;
Cofactor: Name=Fe(2+); Xref=ChEBI:CHEBI:29033; Note=Binds 1 Fe(2+) ion per subunit.;
Cofactor: Name=L-ascorbate; Xref=ChEBI:CHEBI:38290;
Disruption Phenotype: Slightly smaller than the wild type. {ECO:0000269 PubMed:18069939}.
Function: Key oxidase enzyme in the biosynthesis of gibberellin that catalyzes the conversion of GA12 and GA53 to GA9 and GA20 respectively, via a three-step oxidation at C-20 of the GA skeleton. GA53 is less effectively oxidized than GA12, and GA25 is also formed as a minor product. Involved in the promotion of the floral transition, fertiliy and silique elongation, but plays only a minor role in elongation of seedling organs. Acts redundantly with GA20OX1. {ECO:0000269 PubMed:18069939}.
Induction: Negatively controlled by the level of physiologically active gibberellin. Up-regulated by auxin, paclobutrazol, long day exposure and cold treatment. {ECO:0000269 PubMed:14729916, ECO:0000269 PubMed:15923331, ECO:0000269 PubMed:16905669, ECO:0000269 PubMed:18069939}.
Pathway: Plant hormone biosynthesis; gibberellin biosynthesis.
Similarity: Belongs to the iron/ascorbate-dependent oxidoreductase family. GA20OX subfamily. {ECO:0000305}.
Similarity: Contains 1 Fe2OG dioxygenase domain. {ECO:0000255 PROSITE-ProRule:PRU00805}.
Tissue Specificity: Expressed in inflorescence and developing siliques. Detected in seeds, roots, cotyledons and leaves. In seeds, specifically detected at the rim of the embryo and the outer integument. {ECO:0000269 PubMed:15927942, ECO:0000269 PubMed:16905669, ECO:0000269 PubMed:18069939, ECO:0000269 PubMed:7630935}.

This is GA20OX2, gibberellin 20 oxidase 2 (Arabidopsis thaliana).